Immune Response in Adipocytes and Their Susceptibility to Infection: A Possible Relationship with Infectobesity
The Immune Response in Adipocytes and Their Susceptibility to Infection: A Possible Relationship with Infectobesity. Orestes López-Ortega, et al. Int J Mol Sci. 2022 Jun;23(11):6154. PMC9181511, F2

Cellular and metabolic changes in adipocytes during infections. (A) Ad36 regulates the activation of Phosphoinositide 3-kinase (PI3K) by the recruitment of P13K to the membrane, PI3K-AKT leads to cellular glucose uptake by the glucose transporter Glut4 and could induce the de novo synthesis of fatty acids despite the down-regulation of the Insulin Receptor. Moreover, the inhibition of Leptin may increase lipid accumulation and the prevalence of obesity. (B) HIV proteins Vpr, Tat, and Nef participate as repressors of PPAR-γ and its target, such as GLUT4, besides Vpr expression, thus accelerating lipolysis and insulin resistance as well as preventing the maturation of adipocytes. (C) Mycobacterium tuberculosis can use adipose tissue as a reservoir and as macrophages, inducing lipogenic metabolism that can accumulate lipids (foam macrophages). Furthermore, adipocytes regulate inflammation by reducing oxidative stress in a decreased iron uptake manner, but augmenting pro-inflammatory cytokines and chemokines that recruit cells similar to macrophages. Additionally, the synthesis of triacylglycerol and lipase is increased to dispose of free fatty acids. (D) Chlamydia ssp infection increases the unfolded protein response and the guides to ROS production and Ca++ release; this could lead to FABP4 activity in adipocytes. Moreover, the expression of adipogenic markers is accompanied by lipid droplet accumulation, suggesting their transformation into differentiated adipocytes. (E) Trypanosoma cruzi infection dysregulates some proteins in the adipocyte, reducing adiponectin and PPAR- γ, but also signal molecules that stimulate inflammation such as Toll-like receptors (TLR-2 and -9). Additionally, cultured adipocytes presented a higher activation of the MAPK pathway in cultured adipocytes. Cytokines (TNF-α, IL-1β, IFN-γ) and chemokines (CCL2-CCL8 and CCL12), as well as the levels of CXCL9 and CXCL10, were markedly elevated in the adipose tissue of acutely infected mice. (F) Toxoplasma gondii bradyzoites use the adipose tissue as reservoirs; the infection with T gondii can induce oxidative stress and the subsequent inflammatory response. In addition, several cytokines, such as IL-2, could affect the adipocyte tissue and alter their metabolism or promote cell proliferation and hypertrophy as well the presence of Interferon-gamma and adiponectin chemerin in the serum, thus encouraging the development of the metabolic syndrome.

Candidate Homo sapiens genes, from OCR of the figure and alias matching: FABP4, TLR2, IL1B, IFNG, CCL5, CCL4, CCL8, CCL3, CCL2, CCL7, CXCL9, CXCL10, IL2
